Organism: Escherichia coli (strain UTI89 / UPEC)

Sub-pathway: L-glutamate and succinate from L-arginine
Step 1 of 5: Arginine N-succinyltransferase, gene astA (UTI89_C1942), UniProt Q1RB46, EC 2.3.1.109
  succinyl-CoA + L-arginine = N(2)-succinyl-L-arginine + CoA + H(+) [RHEA:15185]
  Function: Catalyzes the transfer of succinyl-CoA to arginine to produce N(2)-succinylarginine.
  Evidence for the pathway: by sequence model
Step 2 of 5: N-succinylarginine dihydrolase, gene astB (UTI89_C1940), UniProt Q1RB48, EC 3.5.3.23
  N(2)-succinyl-L-arginine + 2 H2O + 2 H(+) = N(2)-succinyl-L-ornithine + 2 NH4(+) + CO2 [RHEA:19533]
  Evidence for the pathway: by sequence model
Step 3 of 5: Succinylornithine transaminase, gene astC (UTI89_C1943), UniProt Q1RB45, EC 2.6.1.81
  N(2)-succinyl-L-ornithine + 2-oxoglutarate = N-succinyl-L-glutamate 5-semialdehyde + L-glutamate [RHEA:16953]
  Cofactors: pyridoxal 5'-phosphate
  Evidence for the pathway: by sequence model
Step 4 of 5: N-succinylglutamate 5-semialdehyde dehydrogenase, gene astD (UTI89_C1941), UniProt Q1RB47, EC 1.2.1.71
  N-succinyl-L-glutamate 5-semialdehyde + NAD(+) + H2O = N-succinyl-L-glutamate + NADH + 2 H(+) [RHEA:10812]
  Evidence for the pathway: by sequence model
Step 5 of 5: Succinylglutamate desuccinylase, gene astE (UTI89_C1939), UniProt Q1RB49, EC 3.5.1.96
  N-succinyl-L-glutamate + H2O = L-glutamate + succinate [RHEA:15169]
  Cofactors: Zn(2+)
  Function: Transforms N(2)-succinylglutamate into succinate and glutamate.
  Evidence for the pathway: by sequence model

Pathway: L-arginine degradation via AST pathway (amino-acid degradation) in Escherichia coli (strain UTI89 / UPEC).
